# Ras-specific guanine nucleotide-releasing factor RalGPS
KEGG ortholog K24023
Symbol: RALGPS

Functional classification:
- KEGG Orthology (KO) > Brite Hierarchies > Protein families: signaling and cellular processes > Domain-containing proteins not elsewhere classified
- Domain-containing proteins not elsewhere classified > Pleckstrin homology (PH) domain-containing proteins > Other PH domain-containing proteins

Genes in model organisms:
- Homo sapiens (human): RALGPS2, RALGPS1
- Mus musculus (house mouse): Ralgps1, Ralgps2
- Drosophila melanogaster (fruit fly): RalGPS
- Rattus norvegicus (rat): Ralgps1, Ralgps2
- Danio rerio (zebrafish): ralgps1, 101882086, ralgps2

Cross-references:
- GO: 0005085

References:
- Rebhun JF et al. Identification and characterization of a new family of guanine nucleotide exchange factors for the ras-related GTPase Ral. J Biol Chem 275:13406-10 (2000) doi:10.1074/jbc.c000085200
- Martegani E et al. Cloning and characterization of a new Ral-GEF expressed in mouse testis. Ann N Y Acad Sci 973:135-7 (2002) doi:10.1111/j.1749-6632.2002.tb04621.x
